Pathway: peptidoglycan biosynthesis
Organism: Streptomyces griseus

Class: Cell wall biogenesis

Member: Peptidoglycan editing factor PgeF, gene pgeF, UniProt P45496, EC 3.5.-.-
  Cofactors: Cu(2+), Zn(2+)
  Location: Cytoplasm
  Function: Proofreading amidase that contributes to the maintenance of cell wall composition and integrity (By similarity). It prevents the mis-incorporation of both L-serine and glycine containing precursors into the peptidoglycan (PG) sacculi (By similarity). Acts by hydrolyzing UDP-N-acetylmuramoyl-L-serine (UDP-MurNAc-L-Ser) to release L-serine and UDP-N-acetylmuramoyl-glycine (UDP-MurNAc-Gly) to release glycine, thereby preventing the mis-incorporation of these amino acids into the PG and ensuring that only the correct PG precursor, UDP-MurNAc-L-Ala, is incorporated (By similarity).
  Evidence for the pathway: by similarity
